A biochemical reaction

[Equation]
(3R,6Z,9Z,12Z,15Z,18Z,21Z)-3-Hydroxytetracosahexaenoyl-CoA <=> (2E,6Z,9Z,12Z,15Z,18Z,21Z)-Tetracosaheptaenoyl-CoA + H2O

[Compounds]
- H2O (C00001, H2O)
- (2E,6Z,9Z,12Z,15Z,18Z,21Z)-Tetracosaheptaenoyl-CoA (C16374, C45H68N7O17P3S)
- (3R,6Z,9Z,12Z,15Z,18Z,21Z)-3-Hydroxytetracosahexaenoyl-CoA (C16375, C45H70N7O18P3S)

[Substrate-product pairs]
- (2E,6Z,9Z,12Z,15Z,18Z,21Z)-Tetracosaheptaenoyl-CoA / (3R,6Z,9Z,12Z,15Z,18Z,21Z)-3-Hydroxytetracosahexaenoyl-CoA (RC01095)

[Pathways]
- Biosynthesis of unsaturated fatty acids (map01040)
- Metabolic pathways (map01100)
- Fatty acid metabolism (map01212)

[Modules]
- beta-Oxidation, peroxisome, VLCFA (M00861)

This reaction is (3R,6Z,9Z,12Z,15Z,18Z,21Z)-3-hydroxytetracosahexaenoyl-CoA hydro-lyase.
KEGG reaction R07935

[Enzymes]
- enoyl-CoA hydratase 2 (EC 4.2.1.119)

[Orthologs]
- (3R)-3-hydroxyacyl-CoA dehydrogenase / 3a,7a,12a-trihydroxy-5b-cholest-24-enoyl-CoA hydratase / enoyl-CoA hydratase 2 (HSD17B4, K12405): human HSD17B4
